Kinase or kinase group: Mer (MER proto-oncogene, tyrosine kinase)
Organism: Homo sapiens
Source: Phospho.ELM

Substrates and sites (1):
- MERTK (MER proto-oncogene, tyrosine kinase): Y753; Y749; Y754
